Source: MetaCyc pathway diagram

Processes:
1. acetate + succinyl-CoA => succinate + acetyl-CoA
   catalysed by: AarC

Pathway name: acetate formation from acetyl-CoA (succinate)

Identifier: PWY-5536
